Glucose-6-phosphate isomerase (gene PGI, UniProt Q4JX51, HMDBP13105); also called GPI, Phosphoglucose isomerase, Phosphohexose isomerase, PGI, PHI

Organism: Corynebacterium jeikeium K411
EC: 5.3.1.9
Domains: PGI (PF00342)

Reactions:
Glucose 6-phosphate = Fructose 6-phosphate (experimental data)
Glucose 6-phosphate = beta-D-Glucose 6-phosphate (experimental data; R02739)
Glucose 6-phosphate = Beta-D-Fructose 6-phosphate (experimental data; R02740)
beta-D-Glucose 6-phosphate = Beta-D-Fructose 6-phosphate (experimental data; R03321)

Pathways:
Amino sugar and nucleotide sugar metabolism (map00520); Biosynthesis of secondary metabolites (map01110); Carbon metabolism (map01200); glycolysis; Glycolysis / Gluconeogenesis (map00010); Microbial metabolism in diverse environments (map01120); Pentose phosphate pathway (map00030); Starch and sucrose metabolism (map00500)

Gene Ontology:
Biological process: gluconeogenesis; glycolysis
Cellular component: cytoplasm
Molecular function: glucose-6-phosphate isomerase activity

References:
PMID 15968079